A KEGG ortholog group

The ortholog described above: chlorosome envelope protein B
KEGG ortholog K08946
Symbol: csmB
